Relations of Homo sapiens ANKRD60 in Comparative Toxicogenomics Database, through Pathway Commons

ANKRD60 is affected by Resveratrol [PMID 23557933]; benzo[a]pyrene [PMID 22316170]; cadmium dichloride [PMID 21457566]; methylisothiazolinone [PMID 31629900].